Reaction: (2E)-N-acyl-2-dehydroaromatic amino acid cyclase (oxazolone-forming)
KEGG reaction R13720

[Equation]
ATP + (2E)-N-Acyl-2-dehydrotryptophan <=> AMP + Diphosphate + Alkyltryptazolone
